MONOMER-12962 (cpd27465) in ModelSEED biochemistry

Synonyms: Nsp6; an [Equine arteritis virus non-structural protein 6]

MetaCyc MONOMER-12962

Formed in:
- MONOMER-12959 <=> MONOMER-12961 + MONOMER-12962 + MONOMER-12963 + MONOMER-12964 + MONOMER-12965 + MONOMER-12966 + MONOMER-12967 + MONOMER-12968 (rxn18085, EC 3.4.21.114)
- H2O + MONOMER-12959 <=> MONOMER-12961 + MONOMER-12962 + MONOMER-12963 + MONOMER-12964 + MONOMER-12965 + MONOMER-12966 + MONOMER-12967 + MONOMER-12968 (rxn42759, EC 3.4.21.114)